COL28A1 (Homo sapiens): relations recorded in Comparative Toxicogenomics Database
Pathway Commons computed the links between genes from records about chemicals. Many just mean that two genes share a chemical or a treatment in the cited papers.

COL28A1 is affected by 17beta-estradiol [PMID 31614463]; CGP 52608 [PMID 28238834]; aflatoxin B1 [PMID 32234424]; bisphenol A [PMID 31715268]; nickel atom [PMID 24768652, 25583101]; paracetamol [PMID 26690555, 29067470]; propanal [PMID 26079696]; sodium arsenite [PMID 34032870].
COL28A1 is in a complex with RORA.